Pathway: protein ubiquitination
Organism: Murid herpesvirus 4 (MuHV-4) (Murine gammaherpesvirus 68)

Class: Protein modification

Member: E3 ubiquitin-protein ligase MIR1, gene K3, UniProt O41933, EC 2.3.2.36
  [E2 ubiquitin-conjugating enzyme]-S-ubiquitinyl-L-cysteine + [acceptor protein]-L-cysteine = [E2 ubiquitin-conjugating enzyme]-L-cysteine + [acceptor protein]-S-ubiquitinyl-L-cysteine.
  Location: Host endoplasmic reticulum membrane; Multi-pass membrane protein
  Function: E3 ubiquitin-protein ligase that mediates ubiquitination of host surface class I (MHC-I) H-2D(b)/H2-D1 and H-2K(b)/H2-K1 molecules before they exit the endoplasmic reticulum, leading to their degradation by the endoplasmic reticulum-associated degradation (ERAD) system, thus blocking the immune detection of virus-infected cells. Mediates ubiquitination of lysine, as well as serine and threonine residues present in the cytoplasmic tail of surface class I molecules. Promotes ubiquitination of hydroxylated serine or threonine residues via ester bonds instead of the classical isopeptide linkage.
